A compound

Properties:
Formula: C6H6O3
Exact mass: 126.0317
Mol weight: 126.11

Reactions:
this compound + H2O + Oxygen <=> 5-Hydroxymethyl-2-furoate + Hydrogen peroxide (R10216)
this compound + NADH + H+ <=> 5-Hydroxymethylfurfuryl alcohol + NAD+ (R10218, EC 1.1.1.-)
this compound + Oxygen <=> Furan-2,5-dicarbaldehyde + Hydrogen peroxide (R10853, EC 1.1.3.47)
this compound + 3 Oxygen + 2 H2O <=> 2,5-Furandicarboxylate + 3 Hydrogen peroxide (R10858, EC 1.1.3.47)

Pathways:
Furfural degradation (map00365)
Microbial metabolism in diverse environments (map01120)

Name of this compound: 5-Hydroxymethyl-2-furaldehyde
KEGG compound C11101
Also called: HMF; 5-Hydroxymethylfurfural

Cross-references:
CAS: 67-47-0
PubChem: 13283
KNApSAcK: C00029547
PDB-CCD: FUX[PDBj]
NIKKAJI: J4.850J
